Pathway: coenzyme A biosynthesis
Organism: Bacillus cereus (strain Q1)

Class: Cofactor biosynthesis

Sub-pathway: CoA from (R)-pantothenate
Step 4 of 5: Phosphopantetheine adenylyltransferase, gene coaD (BCQ_3716), UniProt B9IW07, EC 2.7.7.3
  (R)-4'-phosphopantetheine + ATP + H(+) = 3'-dephospho-CoA + diphosphate [RHEA:19801]
  Cofactors: Mg(2+)
  Location: Cytoplasm
  Evidence for the pathway: by sequence model
